Reaction: NADH + acetyl-CoA + cis,cis-tetradeca-5,8-dienoyl-CoA = 3 H(+) + CoA + (2E,7Z,10Z)-hexadecatrienoyl-CoA + NAD(+) + H2O
Mass and charge balanced.

The same reaction in each source database:
- BiGG: Acetyl-CoA + H+ + Nicotinamide adenine dinucleotide - reduced + 5,8-Tetradecadienoyl Coenzyme A = Coenzyme A + H2O H2O + Nicotinamide adenine dinucleotide + 2,7,10-Hexadecatrienoyl Coenzyme A

Names: Fatty Acid Beta Oxidation (C16:3->C14:2), Peroxisomal; Fatty Acid Beta Oxidation (C16:3->C14:2), Mitochondrial

Source identifiers: BiGG FAOXC163C142x, BiGG FAOXC163GC142m
MetaNetX MNXR157353
